Reaction: Digalactosyldiacylglycerol (1-(9Z,12Z)-octadecadienoyl,2-(4Z,7Z,10Z)-hexadecatrienoyl, 18:2(9Z,12Z)/16:3(4Z,7Z,10Z)) + an oxidized ferredoxin [iron-sulfur] cluster + O2 + 4 NADPH = Digalactosyldiacylglycerol (1-(9Z,12Z,15Z)-octadecatrienoyl,2-(4Z,7Z,10Z)-hexadecatrienoyl, 18:3(9Z,12Z,15Z)/16:3(4Z,7Z,10Z)) + a reduced ferredoxin [iron-sulfur] cluster + 4 NADP(+) + 2 H2O
Not balanced or not checked.

The same reaction in each source database:
- BiGG: Digalactosyldiacylglycerol (1-(9Z,12Z,15Z)-octadecatrienoyl,2-(4Z,7Z,10Z)-hexadecatrienoyl, 18:3(9Z,12Z,15Z)/16:3(4Z,7Z,10Z)) + Reduced ferredoxin + 2 H2O H2O + 4 Nicotinamide adenine dinucleotide phosphate = Digalactosyldiacylglycerol (1-(9Z,12Z)-octadecadienoyl,2-(4Z,7Z,10Z)-hexadecatrienoyl, 18:2(9Z,12Z)/16:3(4Z,7Z,10Z)) + Oxidized ferredoxin + 4 Nicotinamide adenine dinucleotide phosphate - reduced + O2 O2
- ModelSEED: 4 NADPH + O2 + Oxidizedferredoxin + Digalactosyldiacylglycerol (1-(9Z,12Z)-octadecadienoyl,2-(4Z,7Z,10Z)-hexadecatrienoyl, 18:2(9Z,12Z)/16:3(4Z,7Z,10Z)) = 2 H2O + 4 NADP + Reducedferredoxin + Digalactosyldiacylglycerol (1-(9Z,12Z,15Z)-octadecatrienoyl,2-(4Z,7Z,10Z)-hexadecatrienoyl, 18:3(9Z,12Z,15Z)/16:3(4Z,7Z,10Z))

Names: Omega-3 desaturase (18:3(9Z,12Z,15Z)/16:3(4Z,7Z,10Z)) (DGDG); omega-3 desaturase (18:3(9Z,12Z,15Z)/16:3(4Z,7Z,10Z)) (DGDG); R_DGDGW3DS1839Z12Z15Z1634Z7Z10Z

Source identifiers: BiGG DGDGW3DS1839Z12Z15Z1634Z7Z10Z, ModelSEED rxn34920
MetaNetX MNXR97302
